# Megestrol
KEGG drug group DG00457

[Class]
* Hormonal agent
* DG02004  Progesterone
* DG01666  Progesterone receptor agonist

[Members]
* D08167  Megestrol (INN)
* D00952  Megestrol acetate (USP)  <US>

[Comment]
* ATC code: G03AC05 G03DB02 L02AB01
